palmidrol
Homo sapiens, Comparative Toxicogenomics Database, MeSH C005958

Palmidrol results in decreased expression of mRNA:
- CLDN3, CLDN5 (PMID 31054246)

Palmidrol affects the folding of protein:
- APOB (PMID 16115474)

Palmidrol affects the expression of mRNA:
- AQP4 (PMID 31054246)

Palmidrol binds to protein:
- CNR2 (PMID 10617657)

Interactions in context:
- ABCB1 protein results in increased export of palmidrol (PMID 30102254)
- [palmidrol co-treated with TNF protein co-treated with IFNG protein] results in increased expression of AQP3 mRNA (PMID 31054246)
- palmidrol inhibits the reaction [[TNF protein co-treated with IFNG protein] results in increased expression of AQP3 mRNA] (PMID 31054246)
- [TNF protein co-treated with IFNG protein co-treated with palmidrol] results in decreased expression of CLDN3 mRNA (PMID 31054246)
- palmidrol inhibits the reaction [[TNF protein co-treated with IFNG protein] results in decreased expression of TRPV1 mRNA] (PMID 31054246)

Effects on cell and tissue processes:
- 2-(2-amino-3-methoxyphenyl)-4H-1-benzopyran-4-one inhibits the reaction [palmidrol inhibits the reaction [[[TNF protein co-treated with IFNG protein] affects macromolecule localization] which affects the localization of Dextrans]], in Caco-2 Cells (PMID 31054246)
- 9-(tetrahydro-2-furyl)-adenine inhibits the reaction [palmidrol inhibits the reaction [[[TNF protein co-treated with IFNG protein] affects macromolecule localization] which affects the localization of Dextrans]], in Caco-2 Cells (PMID 31054246)
- GW 6471 inhibits the reaction [palmidrol inhibits the reaction [[[TNF protein co-treated with IFNG protein] affects macromolecule localization] which affects the localization of Dextrans]], in Caco-2 Cells (PMID 31054246)
- KT 5720 inhibits the reaction [palmidrol inhibits the reaction [[[TNF protein co-treated with IFNG protein] affects macromolecule localization] which affects the localization of Dextrans]], in Caco-2 Cells (PMID 31054246)
- palmidrol inhibits the reaction [[[TNF protein co-treated with IFNG protein] affects macromolecule localization] which affects the localization of Dextrans], in Caco-2 Cells (PMID 31054246)
